Serum-free cultures of C2C12 cells show different muscle phenotypes which can be estimated by metabolic profiling
Serum-free cultures of C2C12 cells show different muscle phenotypes which can be estimated by metabolic profiling. Mi Jang, et al. Sci Rep. 2022;12:827. PMC8764040, F7

(A) Simplified schematic alteration of central carbon metabolism in C2C12 myotubes versus myoblasts with a heat map of the log2 fold change of average metabolites levels in Serum, B27, and AIM-V cultures. The student’s t-test was performed. Bold lines indicate statistically significant metabolite levels (p < 0.05). Dark gray color metabolites were not determined. Direct reactions are shown by continuous lines, a series of reactions are indicated by dashed lines. TCA tricarboxylic acid, PPP pentose phosphate pathway, Glc ex consumption of glucose, Gln ex consumption of glutamine, Lac ex secretion of lactate. Significant different pyruvate metabolisms were shown in myotubes cultured in Serum, B27, AIM-V at day 7. The graphs were illustrated using OMIX 2.0 software. (B) Pyruvate reduction into Lactate and (C) Transamination to Alanine. (n) = 4. **p < 0.01. Data presented as average ± standard deviation (SD).
